Relations of Homo sapiens NYX in Comparative Toxicogenomics Database, through Pathway Commons
This database curates links between chemicals and genes. Its gene-to-gene pairs are inferred by rule, often only because both genes are linked to the same chemical, so the cited papers may not show a direct effect.

NYX is affected by CGP 52608 [PMID 28238834]; Resveratrol [PMID 23557933]; aristolochic acid A [PMID 33212167]; benzo[e]pyrene [PMID 30157460]; bisphenol A [PMID 31601247]; methapyrilene [PMID 30157460]; valproic acid [PMID 29154799].
NYX is in a complex with RORA.